O-2-methylbutanoyl-(R)-carnitine(in) = O-2-methylbutanoyl-(R)-carnitine(out)
Rhea reaction RHEA:74335

Left side:
- O-2-methylbutanoyl-(R)-carnitine [(R)-2-methylbutyrylcarnitine] (inside): CHEBI:84840; formula C12H23NO4, charge 0; SMILES CCC(C)C(=O)O[C@H](CC(=O)[O-])C[N+](C)(C)C
Right side:
- O-2-methylbutanoyl-(R)-carnitine [(R)-2-methylbutyrylcarnitine] (outside): CHEBI:84840; formula C12H23NO4, charge 0; SMILES CCC(C)C(=O)O[C@H](CC(=O)[O-])C[N+](C)(C)C
Reaction SMILES (left to right): CCC(C)C(=O)O[C@H](CC(=O)[O-])C[N+](C)(C)C>>CCC(C)C(=O)O[C@H](CC(=O)[O-])C[N+](C)(C)C
Status: approved, transport across a membrane, chemically balanced.
Specific form of: an O-acyl-(R)-carnitine(in) = an O-acyl-(R)-carnitine(out) (RHEA:74347)

Enzymes curated in Swiss-Prot (5 proteins, 5 organisms):
- Mus musculus (Mouse): Slc22a1, Solute carrier family 22 member 1 (O08966; experimental; PMID:34040533)
- Bos taurus (Bovine): SLC22A1, Solute carrier family 22 member 1 (A7MBE0; by similarity)
- Oryctolagus cuniculus (Rabbit): SLC22A1, Solute carrier family 22 member 1 (O77504; by similarity)
- Rattus norvegicus (Rat): Slc22a1, Solute carrier family 22 member 1 (Q63089; by similarity)
- Sus scrofa (Pig): SLC22A1, Solute carrier family 22 member 1 (Q863T6; by similarity)

Literature: PMID:34040533
